# photosystem II 22kDa protein
KEGG ortholog K03542
Symbol: psbS

## Pathways
* Photosynthesis (map00195)
* Metabolic pathways (map01100)

## Functional classification
* KEGG Orthology (KO) > Brite Hierarchies > Protein families: metabolism > Photosynthesis proteins
* Photosynthesis proteins > Photosystem and electron transport system > Photosystem II (P680 chlorophyll a) [OT] > Other subunits in plants

## Genes in model organisms
* Arabidopsis thaliana (thale cress): NPQ4
* Oryza sativa japonica (Japanese rice): 4324933, 4337500
